ALDOC (aldolase C, fructose-bisphosphate)
Signalling relations curated in SPIKE. Organism: Homo sapiens.

- Upstream: HIF-1 activates (+) ALDOC by transcription regulation [Hirota 2002, PMID 14517667]